ZNF521: innate immunity interactions
Curated in InnateDB. Organism: Homo sapiens.

ZNF219 interacts with ZNF521 (physical association). anti tag coimmunoprecipitation, epithelial cell, embryonic kidney cell line, PMID 26186194